Quetmolimab (USAN)
KEGG drug D11498

## Properties
  Formula: C6438H9870N1698O2006S48
  Exact mass: 144600.9109
  Mol weight: 144690.63
  Type: Peptide Monoclonal antibody
  Sequence: (Heavy chain) QVQLVQSGAE VKKPGASVKV SCKASGYTFT NYYIHWVKQA PGQGLEWIGW IYPGDGSPKF NERFKGRTTL TADKSTNTAY MLLSSLRSED TAVYFCATGP TDGDYFDYWG QGTTVTVSSA STKGPSVFPL APCSRSTSES TAALGCLVKD YFPEPVTVSW NSGALTSGVH TFPAVLQSSG LYSLSSVVTV PSSNFGTQTY TCNVDHKPSN TKVDKTVERK CCVECPPCPA PPAAAPSVFL FPPKPKDTLM ISRTPEVTCV VVDVSHEDPE VQFNWYVDGV EVHNAKTKPR EEQFNSTFRV VSVLTVVHQD WLNGKEYKCK VSNKGLPAPI EKTISKTKGQ PREPQVYTLP PSREEMTKNQ VSLTCLVKGF YPSDIAVEWE SNGQPENNYK TTPPMLDSDG SFFLYSKLTV DKSRWQQGNV FSCSVMHEAL HNHYTQKSLS LSPGK (Light chain) DIQMTQSPSS LSASVGDRVT ITCRASGNIH NFLAWYQQKP GKAPKLLIYN EKTLADGVPS RFSGSGSGTD YTLTISSLQP EDFATYFCQQ FWSTPYTFGG GTKVEIKRTV AAPSVFIFPP SDEQLKSGTA SVVCLLNNFY PREAKVQWKV DNALQSGNSQ ESVTEQDSKD STYSLSSTLT LSKADYEKHK VYACEVTHQG LSSPVTKSFN RGEC (Disulfide bridge: H22-H96, H133-L214, H146-H202, H221-H'221, H222-H'222, H225-H'225, H228-H'228, H259-H319, H365-H423, H'22-H'96, H'133-L'214, H'146-H'202, H'259-H'319, H'365-H'423, L23-L88, L134-L194, L'23-L'88, L'134-L'194)

## Efficacy
  Anti-inflammatory, Anti-fractalkine antibody

## Targets
  CX3CL1

## Pathways of the targets
  Cytokine-cytokine receptor interaction (hsa04060)
  Chemokine signaling pathway (hsa04062)
  TNF signaling pathway (hsa04668)

## Classification
  Target-based classification of drugs > Signaling molecules and receptors > Cytokines > Chemokines > CX3CL1

## Comment
  Treatment of rheumatoid arthritis and Crohn's disease

## Cross-references
  CAS: 2084037-83-0
  PubChem: 384585474
